Organism: Homo sapiens
Modification: phosphorylation

Substrates and sites (the sources may list a subunit or partner of the modifying enzyme):
1. [this protein]: Thr181 [KEA, SIGNOR; PMID 10559204]; Tyr183 [KEA, SIGNOR; PMID 10559204]

Enzyme: TAOK3
Protein name: Serine/threonine-protein kinase TAO3